EC 2.3.2.10, UDP-N-acetylmuramoylpentapeptide-lysine N6-alanyltransferase (SABIO-RK enzyme)
Other names: L-alanyl-tRNA:UDP-N-acetylmuramoyl-L-alanyl-D-glutamyl-L-lysyl-D-alanyl-D-alanine N6-alanyltransferase; alanyl-transfer ribonucleate-uridine diphosphoacetylmuramoylpentapeptide transferase; UDP-N-acetylmuramoylpentapeptide lysine N6-alanyltransferase; uridine diphosphoacetylmuramoylpentapeptide lysine N6-alanyltransferase; L-alanyl-tRNA:UDP-N-acetylmuramoyl-L-alanyl-D-glutamyl-L-lysyl-D-alanyl-D-alanine 6-N-alanyltransferase
Class: Transferases > Acyltransferases > Aminoacyltransferases

Reactions measured:
- L-Alanyl-tRNA(Ala) + UDP-N-acetylmuramoyl-L-alanyl-D-glutamyl-L-lysyl-D-alanyl-D-alanine <-> tRNA + UDP-N-acetylmuramoyl-L-alanyl-D-glutamyl-N6-(L-alanyl)-L-lysyl-D-alanyl-D-alanine
- 5 Glycyl-tRNA(Gly) + Undecaprenyl-diphospho-N-acetylmuramoyl-(N-acetylglucosamine)-L-alanyl-D-glutaminyl-L-lysyl-D-alanyl-D-alanine <-> 5 tRNA(Gly) + Undecaprenyl-diphospho-N-acetylmuramoyl-(N-acetylglucosamine)-L-alanyl-D-glutaminyl-L-lysyl-(glycyl)5-D-alanyl-D-alanine
- 5 Glycyl-tRNA(Gly) + Undecaprenyl-diphospho-N-acetylmuramoyl-(N-acetylglucosamine)-L-alanyl-D-isoglutaminyl-L-lysyl-D-alanyl-D-alanine <-> 5 tRNA(Gly) + Undecaprenyl-diphospho-N-acetylmuramoyl-(N-acetylglucosamine)-L-alanyl-D-isoglutaminyl-L-lysyl-(glycyl)5-D-alanyl-D-alanine
- 5 Glycyl-tRNA(Gly) + Undecaprenyl-diphospho-N-acetylmuramoyl-(N-acetylglucosamine)-L-alanyl-D-glutaminyl-meso-2,6-diaminopimeloyl-D-alanyl-D-alanine <-> 5 tRNA(Gly) + Undecaprenyl-diphospho-N-acetylmuramoyl-(N-acetylglucosamine)-L-alanyl-D-glutaminyl-meso-2,6-diaminopimeloyl-(glycyl)5-D-alanyl-D-alanine
- L-Alanyl-tRNA(Ala) + UDP-N-acetylmuramoyl-L-alanyl-D-glutamyl-L-lysyl-D-alanyl-D-alanine <-> tRNA(Ala) + UDP-N-acetylmuramoyl-L-alanyl-D-glutamyl-N6-(L-alanyl)-L-lysyl-D-alanyl-D-alanine
- L-Seryl-tRNA(Ser) + UDP-N-acetylmuramoyl-L-alanyl-D-glutamyl-L-ornithyl-D-alanyl-D-alanine <-> tRNA(Ser) + UDP-N-acetylmuramoyl-L-alanyl-D-glutamyl-N6-(L-seryl)-L-ornithyl-D-alanyl-D-alanine
- L-Seryl-tRNA(Ser) + UDP-N-acetylmuramoyl-L-alanyl-D-glutamyl-L-lysyl-D-alanyl-D-alanine <-> tRNA(Ser) + UDP-N-acetylmuramoyl-L-alanyl-D-glutamyl-N6-(L-seryl)-L-lysyl-D-alanyl-D-alanine
- UDP-N-acetylmuramoyl-L-alanyl-D-glutamyl-L-ornithyl-D-alanyl-D-alanine + L-Analyl-RNA <-> RNA + UDP-N-acetylmuramoyl-L-alanyl-D-glutamyl-N6-(L-alanyl)-L-ornithyl-D-alanyl-D-alanine
- UDP-N-acetylmuramoyl-L-alanyl-D-glutamyl-L-lysyl-D-alanyl-D-alanine + L-Alanyl-RNA <-> RNA + UDP-N-acetylmuramoyl-L-alanyl-D-glutamyl-N6-(L-alanyl)-L-lysyl-D-alanyl-D-alanine
- UDP-N-acetylmuramoyl-L-alanyl-D-glutamyl-L-lysyl-D-alanyl-D-alanine + L-Seryl-tRNA(Ala) <-> tRNA(Ala) + UDP-N-acetylmuramoyl-L-alanyl-D-glutamyl-N6-(L-seryl)-L-lysyl-D-alanyl-D-alanine
- L-Alanyl-tRNA(Ala) + UDP-N-acetylmuramoyl-L-alanyl-D-glutamyl-L-ornithyl-D-alanyl-D-alanine <-> tRNA(Ala) + UDP-N-acetylmuramoyl-L-alanyl-D-glutamyl-N6-(L-alanyl)-L-ornithyl-D-alanyl-D-alanine